RHEA:16093: (24R)-hydroxycholesterol + reduced [NADPH--hemoprotein reductase] + O2 = (24R)-7alpha-dihydroxycholesterol + oxidized [NADPH--hemoprotein reductase] + H2O + H(+)

Left side:
- (24R)-hydroxycholesterol [(24R)-24-hydroxycholesterol]: CHEBI:50516; formula C27H46O2, charge 0; SMILES CC(C)[C@H](O)CC[C@@H](C)[C@H]1CC[C@H]2[C@@H]3CC=C4C[C@@H](O)CC[C@]4(C)[C@H]3CC[C@]12C
- reduced [NADPH--hemoprotein reductase]: GENERIC:11964; reactive part FMNH2 (CHEBI:57618)
- O2 [dioxygen]: CHEBI:15379; formula O2, charge 0; SMILES O=O
Right side:
- (24R)-7alpha-dihydroxycholesterol [(24R)-7α,24-dihydroxycholesterol]: CHEBI:50518; formula C27H46O3, charge 0; SMILES CC(C)[C@H](O)CC[C@@H](C)[C@H]1CC[C@H]2[C@@H]3[C@H](O)C=C4C[C@@H](O)CC[C@]4(C)[C@H]3CC[C@]12C
- oxidized [NADPH--hemoprotein reductase]: GENERIC:11965; reactive part FMN (CHEBI:58210)
- H2O [water]: CHEBI:15377; formula H2O, charge 0; SMILES O
- H(+) [hydron]: CHEBI:15378; formula H, charge 1; SMILES [H+]
Reaction SMILES (left to right): [H][C@@]12C/C=C3/C[C@@H](O)CC[C@]3(C)[C@@]1([H])CC[C@@]1(C)[C@@]2([H])CC[C@]1([H])[C@H](C)CC[C@@H](O)C(C)C.CC1=C(C)C=C2C(=C1)NC1=C(NC(=O)NC1=O)N2C[C@H](O)[C@H](O)[C@H](O)COP(=O)([O-])[O-].O=O>>[H][C@]12CC[C@@]3(C)[C@@]([H])(CC[C@]3([H])[C@H](C)CC[C@@H](O)C(C)C)[C@]1([H])[C@H](O)/C=C1/C[C@@H](O)CC[C@@]12C.CC1=C(C)C=C2C(=C1)/N=C1/C(=O)[N-]C(=O)N=C1N2C[C@H](O)[C@H](O)[C@H](O)COP(=O)([O-])[O-].[H]O[H].[H+]
Status: approved, chemically balanced.

Enzymes curated in Swiss-Prot (5 proteins, 5 organisms):
- Homo sapiens (Human): CYP7A1, Cytochrome P450 7A1 (P22680; physiological direction left-to-right; experimental; PMID:11013305)
- Mus musculus (Mouse): Cyp7a1, Cytochrome P450 7A1 (Q64505; physiological direction left-to-right; by similarity)
- Oryctolagus cuniculus (Rabbit): CYP7A1, Cytochrome P450 7A1 (P51542; physiological direction left-to-right; by similarity)
- Rattus norvegicus (Rat): Cyp7a1, Cytochrome P450 7A1 (P18125; physiological direction left-to-right; by similarity)
- Sus scrofa (Pig): CYP7A1, Cytochrome P450 7A1 (O46491; physiological direction left-to-right; by similarity)

Literature: PMID:11013305, PMID:12543708
